AMP biosynthesis via de novo pathway in Rhizobium etli (strain ATCC 51251 / DSM 11541 / JCM 21823 / NBRC 15573 / CFN 42)

Class: Purine metabolism

Sub-pathway: AMP from IMP
Step 1 of 2: Adenylosuccinate synthetase, gene purA (RHE_CH03344), UniProt Q2K4X9, EC 6.3.4.4
  IMP + L-aspartate + GTP = N(6)-(1,2-dicarboxyethyl)-AMP + GDP + phosphate + 2 H(+) [RHEA:15753]
  Cofactors: Mg(2+)
  Location: Cytoplasm
  Function: Plays an important role in the de novo pathway of purine nucleotide biosynthesis. Catalyzes the first committed step in the biosynthesis of AMP from IMP.
  Evidence for the pathway: by sequence model
